protein phosphatase 2A C-subunit-synapsin complex
Homo sapiens, CORUM

Functions: modulation of chemical synaptic transmission
Purification: coimmunoprecipitation
Reference: PMID 25522393

Subunits (2):
- PPP2CA (protein phosphatase 2 catalytic subunit alpha): Serine/threonine-protein phosphatase 2A catalytic subunit alpha isoform
- SYN1 (synapsin I): Synapsin-1
